Relations of Homo sapiens spermine(4+) in HumanCyc, through Pathway Commons
These relations were computed from reaction records, so a cited paper may support only one of the underlying steps.

spermine(4+) is used to produce N-(3-ammoniopropyl)-4-ammoniobutanal; alkane-alpha,omega-diammonium(2+).